Pathway: protoheme biosynthesis
Organism: Psychrobacter sp. (strain PRwf-1)

Class: Porphyrin-containing compound metabolism

Sub-pathway: protoheme from protoporphyrin-IX
Step 1 of 1: Ferrochelatase, gene hemH (PsycPRwf_2057), UniProt A5WH56, EC 4.98.1.1
  heme b + 2 H(+) = protoporphyrin IX + Fe(2+) [RHEA:22584]
  Location: Cytoplasm
  Function: Catalyzes the ferrous insertion into protoporphyrin IX.
  Evidence for the pathway: by sequence model
